conserved hypothetical protein (PA4379)

Organism: Pseudomonas aeruginosa PAO1
Location: Unknown
General function: metabolic process
Specific function: methyltransferase activity

Gene Ontology:
Function: methyltransferase activity
Process: metabolic process